Type: synthetic organic

Targets:
- casein kinase 1 alpha 1 [CSNK1A1] (inhibitor, inhibition; pIC50 4.8; human; PMID 10749871)
- casein kinase 1 delta [CSNK1D] (inhibitor, inhibition; pIC50 6.0; human; PMID 10749871)
- casein kinase 1 epsilon [CSNK1E] (inhibitor, inhibition; pIC50 6.0; human; PMID 10749871)

Ligand: IC261